Propoxur
Rattus norvegicus, Comparative Toxicogenomics Database, MeSH D001074

Propoxur results in decreased activity of protein:
- Ache (PMID 14644616)
- Cat (PMID 24733834)

Interactions in context:
- [Carbaryl co-treated with Propoxur co-treated with Methiocarb co-treated with Methomyl co-treated with formetanate co-treated with oxamyl co-treated with Carbofuran] affects the activity of BCHE protein (PMID 22649187)
- Melatonin inhibits the reaction [Propoxur results in decreased activity of CAT protein] (PMID 24733834)
- [Propoxur co-treated with Permethrin] results in increased activity of CAT protein (PMID 28456543)
- Propoxur results in decreased activity of [CHRNA4 protein binds to CHRNB4 protein] (PMID 14644616)

Effects on cell and tissue processes:
- Melatonin inhibits the reaction [Propoxur results in decreased glutathione biosynthetic process], in Brain (PMID 24733834)
- Propoxur results in decreased glutathione biosynthetic process, in Brain (PMID 24733834)
- Permethrin inhibits the reaction [Propoxur results in increased L-aspartate:2-oxoglutarate aminotransferase activity], in Serum (PMID 28456543)
- Propoxur results in increased L-aspartate:2-oxoglutarate aminotransferase activity, in Serum (PMID 28456543)
- Propoxur affects the reaction [Permethrin results in increased lipid catabolic process], in Liver (PMID 28456543)
- Propoxur results in increased lipid catabolic process, in Liver (PMID 28456543)
- Permethrin promotes the reaction [Propoxur results in increased necrotic cell death], in Liver (PMID 28456543)
- Propoxur results in increased necrotic cell death, in Liver (PMID 28456543)
- Permethrin inhibits the reaction [Propoxur results in decreased superoxide dismutase activity], in Liver (PMID 28456543)
- Propoxur results in decreased superoxide dismutase activity, in Liver (PMID 28456543)
